Zap70 (MGI:MGI:99613)
Organism: Mus musculus
Type: Gene Ontology causal activity model

Annotated activities:
- Zap70 has ATP binding [direct assay: PMID 8798454]
- Zap70 acts causally upstream of or within positive regulation of T cell differentiation [mutant phenotype, sequence orthology: GO_REF:0000008, PMID 9208839]
- Zap70 acts causally upstream of or within positive regulation of calcium-mediated signaling [mutant phenotype: PMID 7630421, PMID 9208839]
- Zap70 acts causally upstream of or within negative thymic T cell selection [mutant phenotype: PMID 7630421]
- Zap70 acts causally upstream of or within peptidyl-tyrosine phosphorylation [sequence orthology: PMID 23620790]
- Zap70 acts causally upstream of or within positive regulation of alpha-beta T cell differentiation (occurs in thymus) [mutant phenotype: PMID 7630421]
- Zap70 acts causally upstream of or within beta selection [genetic interaction: PMID 9275205]
- Zap70 acts causally upstream of or within positive regulation of alpha-beta T cell proliferation [genetic interaction: PMID 9275205]
- Zap70 acts causally upstream of or within intracellular signal transduction (occurs in T cell; occurs in thymus) [mutant phenotype: PMID 7630421]
- Zap70 acts causally upstream of or within positive regulation of alpha-beta T cell differentiation [genetic interaction: PMID 9275205]
- Zap70 acts causally upstream of or within protein phosphorylation [direct assay: PMID 9169414]
- Zap70 acts causally upstream of or within protein autophosphorylation [direct assay: PMID 8798454]
- Zap70 acts causally upstream of or within positive thymic T cell selection [mutant phenotype: PMID 7630421]
- Zap70 acts causally upstream of or within T cell receptor signaling pathway (occurs in T cell) [mutant phenotype: PMID 9208839]
- Zap70 acts causally upstream of or within thymic T cell selection [mutant phenotype: PMID 9208839]
- Zap70 acts causally upstream of or within protein autophosphorylation (occurs in T cell) [mutant phenotype: PMID 9208839]
- Zap70 acts causally upstream of or within peptidyl-tyrosine phosphorylation (occurs in T cell) [mutant phenotype: PMID 9208839]
- Zap70 acts causally upstream of or within positive regulation of alpha-beta T cell differentiation (occurs in spleen) [mutant phenotype: PMID 7630421]
- Zap70 has phosphotyrosine residue binding; input Cd247 [physical interaction: PMID 8196616]
- Zap70 has phosphotyrosine residue binding; input Cd3g [physical interaction: PMID 8196616]
- Zap70 has phosphotyrosine residue binding; input Cd3e [physical interaction: PMID 8196616]
- Zap70 has protein binding; input Lck [physical interaction: PMID 16501569]
- Zap70 has protein binding; input Dlg1 [physical interaction: PMID 15699074]
- Zap70 has protein binding; input Was [physical interaction: PMID 15699074]
- Zap70 has protein binding; input Cbl [physical interaction: PMID 8551236]
- Zap70 has protein kinase activity [direct assay: PMID 14738763]
- Zap70 has protein tyrosine kinase activity; occurs in T cell [mutant phenotype: PMID 9208839]
- Zap70 has protein tyrosine kinase activity [direct assay: PMID 8798454]
Other statements:
- Zap70 (located in cell-cell junction) [direct assay: PMID 23793062]
- Zap70 (located in cytosol) [direct assay: PMID 9182527]
- Zap70 (located in membrane) [direct assay: PMID 15599401]
- Zap70 (part of T cell receptor complex) [sequence orthology: PMID 8176201]